regulation of splicing through sam68

Organism: Homo sapiens
Source: BioCarta (as imported by the Pathway Interaction Database) sam68pathway

Outcomes:
- positive regulation of nuclear mRNA splicing via spliceosome: activated by: SAM68 (KHDRBS1) {active}
- negative regulation of cell growth: activated by: SAM68 (KHDRBS1) {active}

Steps (the source gives no order; links and order are inferred where one step's product is used by another):

1. Gene expression
Product: SAM68 (KHDRBS1)
Leads to: step 2

2. Complex assembly
SRC + SAM68 (KHDRBS1) => SRC/SAM68
Where:
  SRC/SAM68 = complex of SAM68 (KHDRBS1), SRC
Leads to: step 3

3. Complex assembly
SRC/SAM68 => SAM68/RASGAP + SRC
Catalyst: CDK1 {active}
Where:
  SAM68/RASGAP = complex of SAM68 (KHDRBS1) {active}, RASGAP (RASA1)
Leads to: step 7, step 2

4.
RAF1 => RAF1 {active}
Catalyst: RAS (HRAS) {active}
Leads to: step 5

5.
MEK2 (MAP2K2) + MEK1 (MAP2K1) => MEK1 (MAP2K1) {active} + MEK2 (MAP2K2) {active}
Catalyst: RAF1 {active}
Leads to: step 6

6.
ERK1 (MAPK3) + ERK2 (MAPK1) => ERK1 (MAPK3) {active} [cytoplasm] + ERK2 (MAPK1) {active} [cytoplasm]
Catalyst: MEK1 (MAP2K1) {active} | MEK2 (MAP2K2) {active}
Leads to: step 7

7. Complex assembly
SAM68/RASGAP => SAM68 (KHDRBS1) {active} [cytoplasm] + RASGAP (RASA1)
Catalyst: ERK2 (MAPK1) {active} [cytoplasm] | ERK1 (MAPK3) {active} [cytoplasm]
Leads to: step 8

8. Transport
SAM68 (KHDRBS1) {active} [cytoplasm] => SAM68 (KHDRBS1) {active} [nucleus]
Leads to: positive regulation of nuclear mRNA splicing via spliceosome

9. Gene expression
Product: SAM68 (KHDRBS1) {active}
Leads to: negative regulation of cell growth

Members (10): CDK1, HRAS, KHDRBS1, MAP2K1, MAP2K2, MAPK1, MAPK3, RAF1, RASA1, SRC